MalR5 regulon
Bifidobacterium adolescentis ATCC 15703, RegPrecise 3

Biological process: Maltose utilization; Maltodextrin utilization
Effector: Maltose
Regulator family: LacI
Regulator locus tag: BAD_0970, BAD_0451
Regulog: MalR5 - Bifidobacteriaceae
Regulator type: Transcription factor
Regulation mode: repressor
Size: 5 genes in 4 operons
Method: comparative genomics reconstruction; positions are relative to the first gene's start codon

Regulated operons:
Operon malR5
  Sites: ATGGAAGCGTTTTCAC at -207 (score 4.8); ATGATAGCGCTTTCAT at -119 (score 5.2)
  malR5 (BAD_0970): Transcriptional regulator of maltose/maltodextrin utilization, LacI family
Operon malR5
  Site: ATGCAAGCGTTTTTAC at -97 (score 5.3)
  malR5 (BAD_0451): Transcriptional regulator of maltose/maltodextrin utilization, LacI family
Operon malL
  Site: GTAAAAACGCTTGCAT at -235 (score 5.3)
  malL (BAD_0452): Alpha-glucosidase (EC 3.2.1.20)
Operon malL-malE2
  Sites: ATGAAAGCGCTATCAT at -153 (score 5.2); GTGAAAACGCTTCCAT at -65 (score 4.8)
  malL (BAD_0971): Alpha-glucosidase (EC 3.2.1.20)
  malE2 (BAD_0972): Maltose ABC transporter, substrate-binding protein
